A drug

Properties
  Formula: C12H14N2O2
  Exact mass: 218.1055
  Mol weight: 218.25

Efficacy
  Antineoplastic

Targets
  IDO

Pathways of the targets
  Tryptophan metabolism (hsa00380)

The drug described above: Indoximod (USAN/INN)
KEGG drug D10640

Classification
  Target-based classification of drugs > Enzymes > Oxidoreductases (EC1) > Dioxygenases > IDO

Cross-references
  CAS: 110117-83-4
  PubChem: 254741601
  ChEBI: 230682
